GDP-glucose biosynthesis

Organism: Arabidopsis thaliana
Source: AraCyc 15.0

Steps:
1. D-glucopyranose + ATP => D-glucopyranose 6-phosphate + ADP + H+ (EC 2.7.1.1, 2.7.1.2; GLUCOKIN-RXN)
   enzyme: AT4G29130.1, encoded by HXK1 (AT4G29130.1); evidence: computational
   enzyme: hexokinase, encoded by HXK1 (AT4G29130.1); evidence: computational, experimental, PMID 10402427
   enzyme: hexokinase, encoded by HXK2 (AT2G19860.1); evidence: computational, experimental, PMID 9014361
   enzyme: hexokinase, encoded by HXK2 (AT2G19860.1); evidence: experimental, PMID 11851922
   enzyme: glucokinase//fructokinase, encoded by AT1G47840.1; evidence: experimental, PMID 18481082
   enzyme: AT2G19860.1, encoded by HXK2 (AT2G19860.1); evidence: computational
   enzyme: hexokinase, encoded by HXK1 (AT4G29130.1); Km α-D-glucopyranose 44 µM; evidence: computational, experimental, PMID 9014361, 10402427
   enzyme: glucokinase, encoded by AT4G37840.1, AT1G50460.1, AT3G20040.1; evidence: experimental, PMID 18481082
   enzyme: hexokinase, encoded by HXK1 (AT4G29130.1); evidence: computational, experimental, PMID 11851922, 10402427
   enzyme: hexokinase, encoded by HXK2 (AT2G19860.1); evidence: experimental, PMID 9014361
2. D-glucopyranose 6-phosphate <=> α-D-glucopyranose 1-phosphate (EC 5.4.2.2; PHOSPHOGLUCMUT-RXN)
   enzyme: intramolecular transferase, phosphotransferases, encoded by AT1G70820.1
   enzyme: phosphoglucomutase (glucose-cofactor), encoded by PGM (AT5G51820.1); evidence: computational
   enzyme: phosphoglucomutase, encoded by PGM (AT5G51820.1); evidence: computational, experimental, PMID 10954083, 10759515
   enzyme: AT1G70730.3, encoded by AT1G70730.3
   enzyme: AT5G17530.4, encoded by AT5G17530.4
   enzyme: AT1G23190.1, encoded by AT1G23190.1
3. H+ + α-D-glucopyranose 1-phosphate + GTP => GDP-α-D-glucose + diphosphate (EC 2.7.7.34; 2.7.7.34-RXN)
   no enzyme is linked to this step in the database

Genes (11): HXK1, HXK2, HXK3, HKL3, HKL1, ATHXK4, AT1G70820, PGM, PGM2, AT5G17530, PGM3

Identifier: PWY-5661
Pathway class: GDP-sugar Biosynthesis
Key reactions: 2.7.7.34-RXN
Evidence: experimental
References: PMID 13876631

Summary:
About 50 different nucleoside diphosphate sugars have been isolated, and many of these have been shown to be intermediates in the biosynthesis of various types of complex carbohydrates [PMID 11082198]. These substances and the enzymes involved in their synthesis, i.e., the nueleoside diphosphate sugar pyrophosphorylases, have been found in many organisms, including microorganisms, plants and animals [PMID 6034677, 4880218, 4891956]. 

The biological synthesis of GDP-α-D-glucose was first described in 1961 in bovine mammary gland [PMID 13876631]. The authors found that it was synthesized from GTP and α-D-glucopyranose 1-phosphate by the enzyme glucose-1-phosphate guanylyltransferase, which they partially purified. A similar enzyme was partially purified from human mast cell tumors [PMID 6034677]. That enzyme also had GDP-D-mannose pyrophosphorylase activity. Surprisingly, no further work has focused on this enzyme since the 1967 publication.

A dimeric GDP-D-mannose pyrophosphorylase (EC 2.7.7.13) has been purified from pig liver, and was shown to have higher activity with GDP-α-D-glucose (assayed in the reverse direction) than with GDP-α-D-mannose [PMID 7688733]. The purified small subunit from that enzyme was able to catalyze the GDP-D-mannose pyrophosphorylase activity on its own, but had no activity with α-D-glucopyranose 1-phosphate, prompting the authors to suggest that the (uncharacterized) large subunit may be responsible for the GDP-D-glucose pyrophosphorylase activity. This hypothesis has not been tested yet [PMID 11082198].
